MNXR174207: sugar nucleotide phosphorylase

Reaction: Nucleoside-Diphosphates + alpha-D-hexose 1-phosphate = NDP-aldose + phosphate
Not balanced or not checked.
Compounds:
- Nucleoside-Diphosphates (MNXM588202; seedM:cpd27685), C5H8O9P2*2, charge -2, SMILES [*][C@@H]1[C@H](O)[C@@H](COP(=O)([O-])OP(=O)([O-])O)O[C@H]1[*]
- alpha-D-hexose 1-phosphate (MNXM733627; chebi:57734), C6H11O9P, charge -2, SMILES O=P([O-])([O-])O[C@H]1O[C@H](CO)C(O)C(O)C1O
- NDP-aldose (MNXM739037; seedM:cpd11898), C5H7O9P2*3, charge -2, SMILES [*]OP(=O)([O-])OP(=O)([O-])OC[C@H]1O[C@@H]([*])[C@H]([*])[C@@H]1O
- phosphate (MNXM9; chebi:43474), HO4P, charge -2, SMILES [H]OP(=O)([O-])[O-]
EC numbers: 2.7.7.37 (aldose-1-phosphate nucleotidyltransferase)

The same reaction in each source database:
- ModelSEED rxn17709 (sugar nucleotide phosphorylase; 2.7.7.37-RXN.c; NDP sugar phosphorylase; NDP:aldose-1-phosphate nucleotidyltransferase; NDP:alpha-D-aldose-1-phosphate nucleotidyltransferase; NDPaldose phosphorylase; aldose-1-phosphate nucleotidyltransferase; glucose 1-phosphate inosityltransferase; nucleoside diphosphate sugar:orthophosphate nucleotidyltransferase; nucleoside diphosphosugar phosphorylase; sugar phosphate nucleotidyltransferase; sugar-1-phosphate nucleotidyltransferase): H+ + Alpha-D-aldose-1-phosphates + Nucleoside-Diphosphates = Phosphate + NDP-aldose
